Glycerophospholipid metabolism in Lawsonia intracellularis (strain PHE/MN1-00)

Class: Membrane lipid metabolism

Member: Glycerol-3-phosphate dehydrogenase [NAD(P)+], gene gpsA (LI0828), UniProt Q1MQ45, EC 1.1.1.94
  dihydroxyacetone phosphate + NADH + H(+) => sn-glycerol 3-phosphate + NAD(+) [RHEA:11092]
  dihydroxyacetone phosphate + NADPH + H(+) => sn-glycerol 3-phosphate + NADP(+) [RHEA:11096]
  Location: Cytoplasm
  Evidence for the pathway: by sequence model
